Relations of Homo sapiens HAS2 in HumanCyc, through Pathway Commons
These relations were computed from reaction records, so a cited paper may support only one of the underlying steps.

HAS2 catalyses a step that follows the step catalysed by HAS1; HAS3 [PMID 8651928, 8798477, 8798544, 9083017, 12512858]; SLC35A3; SLC35B4; SLC35D1 [PMID 8651928, 8798477, 8798544, 9083017, 11322953, 12512858]; SLC35D2 [PMID 8651928, 8798477, 8798544, 9083017, 12512858, 15082721 and 1 more]; UAP1 [PMID 8025165, 8651928, 8798477, 8798544, 9083017, 9603950 and 1 more]; UGDH [PMID 8651928, 8798477, 8798544, 9083017, 9296457, 9737970 and 1 more].
HAS2 catalyses a step that precedes the step catalysed by HAS1; HAS3 [PMID 8651928, 8798477, 8798544, 9083017, 12512858]; NME1 [PMID 8651928, 8798477, 8798544, 9083017, 9924799, 12512858]; NME2 [PMID 8651928, 8798477, 8798544, 9083017, 9924799, 12512858]; NME2P1; NME3 [PMID 8651928, 8798477, 8798544, 9083017, 12512858]; NME4 [PMID 9098850]; NME5; NME6 [PMID 8651928, 8798477, 8798544, 9083017, 12512858]; NME7; RRM1 [PMID 8651928, 8798477, 8798544, 9083017, 12512858, 14729598 and 1 more]; RRM2 [PMID 8651928, 8798477, 8798544, 9083017, 12512858, 14729598 and 1 more]; RRM2B.
HAS2 controls consumption of UDP-N-acetyl-alpha-D-glucosamine(2-) [PMID 8651928, 8798477, 8798544, 9083017, 12512858]; UDP-alpha-D-glucuronate(3-) [PMID 8651928, 8798477, 8798544, 9083017, 12512858].
HAS2 controls production of UDP(3-) [PMID 8651928, 8798477, 8798544, 9083017, 12512858].